MNXR186096: reaction in the MetaNetX namespace

Reaction: Seryl-EntF (MNXM1091457) + AMP (MNXM728294) = L-seryl-5'-AMP (MNXM726941) + ACP (MNXM740696)
Not balanced or not checked.

The same reaction in each source database:
- ModelSEED rxn45087: (L-Seryl)adenylate + ACP = AMP + H+ + Seryl-EntF
